Reaction: L-Arogenate <-> H2O + L-Phenylalanine + CO2 (SABIO-RK)

Arabidopsis thaliana: arogenate dehydratase (EC 4.2.1.91).
  L-Arogenate => CO2 + H2O + L-Phenylalanine; recombinant; pH 7.5, 37 °C; concentration(unknown compound) 0.002 mg/ml, concentration(L-Arogenate) 0.001 M, Km(L-Arogenate) 0.00305 M, kcat/Km(L-Arogenate) 1050 M^-1 s^-1, kcat 3.2 s^-1, Vmax 3.1e-05 katal g^-1
  L-Arogenate => CO2 + H2O + L-Phenylalanine; recombinant; pH 7.5, 37 °C; kcat/Km(L-Arogenate) 7650 M^-1 s^-1, concentration(L-Arogenate) 0.001 M, concentration(unknown compound) 0.001 mg/ml, Km(L-Arogenate) 0.0008 M, Vmax 6.06e-05 katal g^-1, kcat 6.1 s^-1
  L-Arogenate => L-Phenylalanine + CO2 + H2O; recombinant; pH 7.5, 37 °C; concentration(L-Arogenate) 0.001 M, concentration(unknown compound) 0.002 mg/ml, Km(L-Arogenate) 0.01008 M, kcat 4.9 s^-1, Vmax 5.232e-05 katal g^-1, kcat/Km(L-Arogenate) 490 M^-1 s^-1
Arabidopsis thaliana: arogenate dehydratase (EC 4.2.1.91), ADT5 (Q9FNJ8). Source: Phenylalanine biosynthesis in Arabidopsis thaliana. Identification and characterization of arogenate dehydratases (PMID 17726025).
  L-Arogenate => CO2 + L-Phenylalanine + H2O; recombinant; pH 7.5, 37 °C; concentration(L-Arogenate) 0.001 M, kcat/Km(L-Arogenate) 620 M^-1 s^-1, Vmax 1.126e-05 katal g^-1, kcat 1.1 s^-1, concentration(unknown compound) 0.002 mg/ml, Km(L-Arogenate) 0.00172 M
Arabidopsis thaliana: arogenate dehydratase (EC 4.2.1.91), ADT6 (Q9SGD6). Source: Phenylalanine biosynthesis in Arabidopsis thaliana. Identification and characterization of arogenate dehydratases (PMID 17726025).
  L-Arogenate => H2O + CO2 + L-Phenylalanine; recombinant; pH 7.5, 37 °C; concentration(unknown compound) 0.002 mg/ml, Vmax 4.261e-05 katal g^-1, Km(L-Arogenate) 0.00258 M, kcat 4 s^-1, kcat/Km(L-Arogenate) 1560 M^-1 s^-1, concentration(L-Arogenate) 0.001 M
Arabidopsis thaliana: arogenate dehydratase (EC 4.2.1.91), ADT3 (Q9ZUY3). Source: Phenylalanine biosynthesis in Arabidopsis thaliana. Identification and characterization of arogenate dehydratases (PMID 17726025).
  L-Arogenate => L-Phenylalanine + CO2 + H2O; recombinant; pH 7.5, 37 °C; Vmax 5.17e-06 katal g^-1, concentration(unknown compound) 0.002 mg/ml, concentration(L-Arogenate) 0.001 M, kcat 0.5 s^-1, Km(L-Arogenate) 0.00043 M, kcat/Km(L-Arogenate) 1140 M^-1 s^-1
Nicotiana sylvestris: arogenate dehydratase (EC 4.2.1.91). Source: Chloroplasts of higher plants synthesize L-phenylalanine via L-arogenate (PMID 3463961).
  L-Arogenate => CO2 + L-Phenylalanine + H2O; activated by L-Tyrosine; rate law Michaelis-Menten; pH 9, 32 °C; concentration(L-Tyrosine) 0.00025 M, Km(L-Arogenate) 0.0003 M, concentration(unknown compound) 0.87 mg/ml, concentration(L-Arogenate) 6e-05 to 0.001 M
Pantoea agglomerans: arogenate dehydratase (EC 4.2.1.91). Source: A single cyclohexadienyl dehydratase specifies the prephenate dehydratase and arogenate dehydratase components of one of two independent pathways to L-phenylalanine in Erwinia herbicola (PMID 1897969).
  L-Arogenate => L-Phenylalanine + H2O + CO2; rate law Michaelis-Menten; pH 7.2, 37 °C; Km(L-Arogenate) 9e-05 M, concentration(L-Arogenate) 0 to 0.005 M, Vmax 0.0003947 mol s^-1 g^-1
Pseudomonas aeruginosa: arogenate dehydratase (EC 4.2.1.91), pheC (Q01269). Source: Cyclohexadienyl dehydratase from Pseudomonas aeruginosa. Molecular cloning of the gene and characterization of the gene product (PMID 1733946).
  L-Arogenate => H2O + CO2 + L-Phenylalanine; recombinant; pH 7.5, 37 °C; Km(L-Arogenate) 0.00022 M, concentration(L-Arogenate) 0 to 0.001 M, Vmax 0.001713 mol s^-1 g^-1
  L-Arogenate => L-Phenylalanine + CO2 + H2O; pH 7.5, 37 °C; Km(L-Arogenate) 0.00019 M, concentration(L-Arogenate) 0 to 0.001 M
  L-Arogenate => L-Phenylalanine + H2O + CO2; inhibited by Prephenate; rate law Competitive inhibition; pH 7.5, 37 °C; Ki(Prephenate) 0.0004 M, concentration(L-Arogenate) 0 to 0.001 M, concentration(Prephenate) 0 to 0.0004 M
  L-Arogenate => CO2 + L-Phenylalanine + H2O; inhibited by Prephenate; rate law Competitive inhibition; recombinant; pH 7.5, 37 °C; concentration(Prephenate) 0 to 0.0004 M, concentration(L-Arogenate) 0 to 0.001 M, Ki(Prephenate) 0.0004 M
Pseudomonas aeruginosa: arogenate dehydratase (EC 4.2.1.91), pheC (Q01269). Source: Dual enzymatic routes to L-tyrosine and L-phenylalanine via pretyrosine in Pseudomonas aeruginosa (PMID 407230).
  L-Arogenate => CO2 + L-Phenylalanine + H2O; pH 7.5, 37 °C; Km(L-Arogenate) 6e-05 M, Vmax 4.667e-07 mol s^-1 g^-1, concentration(L-Arogenate) 0 to 0.002 M
  L-Arogenate => H2O + L-Phenylalanine + CO2; pH 7.5, 37 °C; Vmax 8.333e-07 mol s^-1 g^-1, Km(L-Arogenate) 0.00025 M, concentration(L-Arogenate) 0 to 0.002 M
  L-Arogenate => H2O + CO2 + L-Phenylalanine; pH 7.5, 37 °C; Km(L-Arogenate) 0.00025 M, concentration(L-Arogenate) 0 to 0.002 M, Vmax 8.333e-07 mol s^-1 g^-1
Sorghum bicolor: arogenate dehydratase (EC 4.2.1.91). Source: Kinetic and regulatory properties of arogenate dehydratase in seedlings of Sorghum bicolor (L.) Moench (PMID 3124763).
  L-Arogenate => H2O + L-Phenylalanine + CO2; tissue shoot; rate law Michaelis-Menten; pH 8, 22 °C; Km(L-Arogenate) 0.00032 ± 3e-05 M, concentration(L-Arogenate) 0 to 0.002 M
  L-Arogenate => CO2 + L-Phenylalanine + H2O; tissue shoot; rate law Competitive product inhibition; pH 8, 22 °C; concentration(L-Arogenate) 0 to 0.002 M, Ki(L-Phenylalanine) 2.4e-05 M, concentration(L-Phenylalanine) 0 to 2e-05 M
  L-Arogenate => CO2 + L-Phenylalanine + H2O; tissue shoot; rate law Competitive product inhibition; pH 8, 22 °C; Km(L-Arogenate) 0.00059 M, concentration(L-Phenylalanine) 2e-05 M, concentration(L-Arogenate) 0 to 0.002 M
  L-Arogenate => CO2 + L-Phenylalanine + H2O; tissue shoot; activated by Tyrosine; rate law Michaelis-Menten; pH 8, 22 °C; concentration(Tyrosine) 1e-05 M, concentration(L-Arogenate) 0 to 0.0005 M, Km(L-Arogenate) 0.00011 M
  L-Arogenate => H2O + L-Phenylalanine + CO2; tissue shoot; activated by Tyrosine; rate law Activation; pH 8, 22 °C; Activation constant(Tyrosine) 2.5e-06 M, concentration(L-Arogenate) 0 to 0.0005 M, concentration(Tyrosine) 0 to 1e-05 M
  L-Arogenate => L-Phenylalanine + CO2 + H2O; tissue shoot; rate law Michaelis-Menten; pH 8, 22 °C; Km(L-Arogenate) 0.00024 M, concentration(L-Arogenate) 0 to 0.0005 M
Spinacia oleracea: arogenate dehydratase (EC 4.2.1.91). Source: Chloroplasts of higher plants synthesize L-phenylalanine via L-arogenate (PMID 3463961).
  L-Arogenate => H2O + L-Phenylalanine + CO2; tissue leaf; activated by L-Tyrosine; rate law Michaelis-Menten; pH 9, 33 °C; concentration(L-Arogenate) 0.00015 to 0.002 M, concentration(L-Tyrosine) 0.00037 M, concentration(unknown compound) 1 mg/ml, Km(L-Arogenate) 0.0003 M
  L-Arogenate => L-Phenylalanine + CO2 + H2O; tissue leaf; activated by L-Tyrosine